vqsM regulon
Pseudomonas aeruginosa PAO1, Abasy Atlas

Regulator gene: PA2227, HTH-type transcriptional regulator VqsM

Activated targets (46):
- PA0007, hypothetical protein: strong evidence
- hscB (PA3811), co-chaperone HscB: strong evidence
- phuU (PA4707), ABC transporter permease: strong evidence
- cobS (PA1281), cobalamin synthase: strong evidence
- ppk (PA5242), polyphosphate kinase: strong evidence
- accA (PA3639), acetyl-CoA carboxylase carboxyltransferase subunit alpha: strong evidence
- pvdQ (PA2385), 3-oxo-C12-homoserine lactone acylase PvdQ: strong evidence
- PA0526, hypothetical protein: strong evidence
- PA2588, transcriptional regulator: strong evidence
- PA5518, potassium efflux transporter: strong evidence
- PA3342, hypothetical protein: strong evidence
- recD (PA4283), exodeoxyribonuclease V subunit alpha: strong evidence
- purD (PA4855), phosphoribosylamine--glycine ligase: strong evidence
- PA5324, transcriptional regulator: strong evidence
- PA3565, transcriptional regulator: strong evidence
- PA3670, hypothetical protein: strong evidence
- pyrC': strong evidence
- trkH (PA3210), potassium uptake protein TrkH: strong evidence
- PA3106, oxidoreductase: strong evidence
- PA3907, hypothetical protein: strong evidence
- PA0525, denitrification protein NorD: strong evidence
- smpB (PA4768), SsrA-binding protein: strong evidence
- tsaC (PA0022), hypothetical protein: strong evidence
- PA3900, transmembrane sensor: strong evidence
- cysG (PA2611), siroheme synthase: strong evidence
- PA3514, ABC transporter ATP-binding protein: strong evidence
- spdH (PA3713), spermidine dehydrogenase SpdH: strong evidence
- gcvP2 (PA5213), glycine dehydrogenase: strong evidence
- nosD (PA3393), NosD protein: strong evidence
- PA5423, hypothetical protein: strong evidence
- opr86 (PA3648), outer membrane protein Opr86: strong evidence
- vqsM (PA2227), AraC family transcriptional regulator: strong evidence
- PA3925, acyl-CoA thiolase: strong evidence
- waaC (PA5011), heptosyltransferase I: strong evidence
- PA5290, hypothetical protein: strong evidence
- PA0440, oxidoreductase: strong evidence
- PA5216, iron ABC transporter substrate-binding protein: strong evidence
- PA0845, neutral ceramidase: strong evidence
- PA2005, transcriptional regulator: strong evidence
- PA2661, hypothetical protein: strong evidence
- recG (PA5345), ATP-dependent DNA helicase RecG: strong evidence
- PA1253, semialdehyde dehydrogenase: strong evidence
- PA4908, ornithine cyclodeaminase: strong evidence
- PA4894, hypothetical protein: strong evidence
- PA2228, hypothetical protein: strong evidence
- PA3749, major facilitator superfamily transporter: strong evidence

Targets with no stated sign (16):
- tilS (PA3638), hypothetical protein: strong evidence
- PA5342, transcriptional regulator: strong evidence
- PA3676, resistance-nodulation-cell division (RND) efflux transporter: strong evidence
- PA5517, hypothetical protein: strong evidence
- PA3899, RNA polymerase sigma factor: strong evidence
- PA4925, hypothetical protein: strong evidence
- PA5149.1, tRNA-Phe: strong evidence
- ratA (PA4767), hypothetical protein: strong evidence
- PA3513, hypothetical protein: strong evidence
- pqsH (PA2587), FAD-dependent monooxygenase: strong evidence
- ctpL (PA4844), chemotaxis transducer: strong evidence
- PA3510, hypothetical protein: strong evidence
- retS (PA4856), RetS protein: strong evidence
- PA1333, hypothetical protein: strong evidence
- PA2004, hypothetical protein: strong evidence
- PA3457, hypothetical protein: strong evidence
